SNZ3 (SGD:S000001835)
GO-CAM causal activity model. Organism: Saccharomyces cerevisiae S288C.

Annotated activities:
- SNZ3 acts in pyridoxine biosynthetic process [genetic interaction: PMID 30498136]
- SNZ3 acts in thiamine biosynthetic process [genetic interaction: PMID 30498136]
- SNZ3 has pyridoxal 5'-phosphate synthase (glutamine hydrolysing) activity [direct assay: PMID 30498136]
Other statements:
- SNZ3 has no recorded location [no data found: GO_REF:0000015]